MNXR136908: acyl acyltransferase

Reaction: alpha-Kdo-(2->4)-alpha-Kdo-(2->6)-lipid IVA (E. coli) + 2 generic acyl-acp for lipopolysaccharides = alpha-Kdo-(2->4)-alpha-Kdo-(2->6)-lipid A (E. coli) + 2 ACP
Not balanced or not checked.
Compounds:
- alpha-Kdo-(2->4)-alpha-Kdo-(2->6)-lipid IVA (E. coli) (MNXM1104740; chebi:60365), C84H148N2O37P2, charge -6, SMILES CCCCCCCCCCC[C@@H](O)CC(=O)N[C@H]1[C@H](OC[C@H]2O[C@H](OP(=O)([O-])[O-])[C@H](NC(=O)C[C@H](O)CCCCCCCCCCC)[C@@H](OC(=O)C[C@H](O)CCCCCCCCCCC)[C@@H]2O)O[C@H](CO[C@]2(C(=O)[O-])C[C@@H](O[C@]3(C(=O)[O-])C[C@@H](O)[C@@H](O)[C@@H]([C@H](O)CO)O3)[C@@H](O)[C@@H]([C@H](O)CO)O2)[C@@H](OP(=O)([O-])[O-])[C@@H]1OC(=O)C[C@H](O)CCCCCCCCCCC
- generic acyl-acp for lipopolysaccharides (MNXM11660; seedM:cpd16595)
- alpha-Kdo-(2->4)-alpha-Kdo-(2->6)-lipid A (E. coli) (MNXM730505; chebi:58540), C110H196N2O39P2, charge -6, SMILES CCCCCCCCCCCCCC(=O)O[C@H](CCCCCCCCCCC)CC(=O)O[C@@H]1[C@@H](NC(=O)C[C@@H](CCCCCCCCCCC)OC(=O)CCCCCCCCCCC)[C@H](OC[C@H]2O[C@H](OP(=O)([O-])[O-])[C@H](NC(=O)C[C@H](O)CCCCCCCCCCC)[C@@H](OC(=O)C[C@H](O)CCCCCCCCCCC)[C@@H]2O)O[C@H](CO[C@]2(C(=O)[O-])C[C@@H](O[C@]3(C(=O)[O-])C[C@@H](O)[C@@H](O)[C@@H]([C@H](O)CO)O3)[C@@H](O)[C@@H]([C@H](O)CO)O2)[C@H]1OP(=O)([O-])[O-]
- ACP (MNXM740696; seedM:cpd11493)

The same reaction in each source database:
- ModelSEED rxn12332 (acyl acyltransferase; ACYLACYLTRAN-RXN): kdo2-lipid iva + 2 generic acyl-acp for lipopolysaccharides = kdo2-lipid a + 2 ACP
